Various TFs in EMT process occurring in PVDs
Key role of transcription factors network in proliferative vitreoretinal diseases development. Clément Duveau, et al. Cell Biosci. 2026;16(NA). PMC13326393, F4

Role of various TFs in EMT process occurring in PVDs. The role and interactions betweens various TFs are represented in this scheme. AEBP1, adipocyte enhancer-binding protein 1; AP-1, activator protein 1; CTNNB1, beta catenin 1; ECM, extracellular matrix; EMT, epithelial–mesenchymal transition; ERK1/2, extracellular signal-regulated kinase 1/2; HIF-1α, hypoxia-inducible factor 1 alpha; IL-1β, interleukin-1 beta; IL-6, interleukin-6; JNK, c-Jun N-terminal kinase; MET, mesenchymal–epithelial transition; MITF, microphthalmia-associated transcription factor; MMP, matrix metalloproteinase; NF-κB, nuclear factor kappa B; NFAT5, nuclear factor of activated T Cells 5; OTX2, orthodenticle homeobox 2; p21, cyclin-dependent kinase inhibitor 1 A; p38 MAPK, p38 mitogen-activated protein kinase; SMAD, SMAD family transcription factors; TGFβ, transforming growth factor Beta; TNFα, tumor necrosis factor alpha; VEGF, vascular endothelial growth factor; Wnt, wingless/integrated signaling pathway; ZEB1, zinc finger E-box-binding homeobox 1; ZFP36L1, zinc finger protein 36 like 1

Possible Homo sapiens genes, matched automatically to the figure's text: AEBP1, ZEB1, NFAT5, CTNNB1, CDH1, MITF, CDH2, OTX2
